Reaction catalysed:
- Preferential release of dipeptides from a tetrapeptide, e.g. Ala-Gly-|-Ala-Gly. Acts more slowly on Ala-Ala-|-Ala-Ala and Gly-Gly-|-Gly-Gly

This is EC 3.4.14.6, dipeptidyl-dipeptidase.
Other names: dipeptidyl ligase; dipeptidyl tetrapeptide hydrolase; tetrapeptide dipeptidase
Class: Hydrolases (EC 3.-.-.-) > Acting on peptide bonds (peptidases) (EC 3.4.-.-) > Dipeptidyl-peptidases and tripeptidyl-peptidases (EC 3.4.14.-)
Comments:
- Tetrapeptides are formed from Ala-Ala, Gly-Gly, Ala-Gly and Gly-Ala without prior activation of the carboxy group.
- Activated by thiols.
- From cabbage (Brassica oleracea).
